Increased, Insufficient repair or mis-repair of pro-mutagenic DNA adducts
Key event 493, AOP-Wiki

Level of organisation: Molecular
Cell type: hepatocyte
Component: process DNA repair (GO:0006281), object Nuclear deoxyribonucleic acid (FMA:67194), action functional change
Upstream events: Formation, Pro-mutagenic DNA Adducts
Downstream events: Increased, Induced Mutations in Critical Genes

Part of:
- AFB1: Mutagenic Mode-of-Action leading to Hepatocellular Carcinoma (HCC) (AOP 46, as key event)

How it works:
The AFB1-induced pro-mutagenic DNA adducts, N7-AFB1-G and /or AFB1-FAPy, are recognized by DNA repair proteins or systems, which then initiate their repair processes (Bedard and Massey, 2006).
Although there are no data specific to AFB1 for this key event of insufficient/mis-repair of DNA, it is a process known to occur and known to result in mutations. The system that recognizes the damage depends in part upon which stage of the cell cycle is in progress when the pro-mutagenic DNA adducts are recognized. Initial steps can include recruitment of a series of proteins specific to that repair system and can also include blocking of progress of the DNA replication fork. This latter step ensures that DNA replication waits for repair to occur before proceeding, preventing replication of the damaged DNA, thus avoiding a mutation when the repair might otherwise faithfully copy the error.
Mis-repair: For many of the DNA repair systems the repair process is quite faithful; that is, damage is correctly repaired with the correct or original base substituted for the adducted base. This is not always the case, however, and erroneous repair is one source of mutations, when an incorrect base inserted opposite a correct or an adducted base (mis-repair).
Insufficient repair: An alternative route to mutation can occur when on-going DNA replication is not stopped, and DNA replication occurs across an adducted (typically non-informational lesion) base that has not undergone any repair (insufficient repair). This situation can result in the incorporation of an incorrect base into the nascent DNA strand.
Insufficient repair or mis-repair results in an incorrect base incorporated into the nascent DNA strand, an error which is then eventually replicated, resulting in a so-called “fixed” change in the primary DNA sequence; that is, a mutation. This mutation may be silent (no impact on protein product structure and/or function) or expressed (non-functional or differently functional protein product). Depending on the location or gene of the expressed mutation, it may have a substantial or slight biological impact, or can have no impact. For example, if the mutation is located in codon 249 of the p53 gene and is expressed, there is potential for substantial biological impact, including steps on a pathway to carcinogenesis. There is less likelihood of a substantial biological impact when a mutation results in no change in the coded amino acid due to lack of stringency in the genetic code. Likewise a change in amino acid sequence may not result in any change in the activity or function of the protein product.
Level of Biological Organization
Repair of DNA adducts occurs at the sub-cellular level, as the target is nuclear DNA. For AFB1, the cross-species critical target is repair of hepatocyte nuclear DNA, as the eventual AFB1-induced tumor is hepatocellular carcinoma (HCC), which is initiated in hepatocytes.
Evidence Supporting Essentiality
Strong
Evidence supporting the insufficient repair or mis-repair of pro-mutagenic DNA adducts is strong, but mainly indirect. This evidence comes from different biological systems and datasets, mostly mammalian, and is based in large part on the biological understanding of a DNA-reactive mode of action requiring a change in primary DNA sequence (mutation). Such a change occurs when DNA lesions are not repaired prior to cell replication (Preston and Williams, 2005; Jarabek et al, 2009; Pottenger et al., 2014). AFB1 forms two types of pro-mutagenic adducts: N7-AFB1-G and AFB1-FAPy DNA adducts, and resulting mutations are predominantly G:C to T:A transversions. These changes are the expected result of such adducts not being repaired or undergoing mis-repair (Bedard and Massey, 2006; Lin et al., 2014a,b).
Data from diverse cell types and systems demonstrate that AFB1-induced DNA adducts are repaired by a variety of DNA repair processes, including SOS repair, nucleotide excision repair (NER), homologous recombination (HR), and post-replication repair (Bedard and Massey, 2006). The work by Guo et al. (2005), conducted in transgenic yeast modified to express human CYP1A2, is particularly useful as several DNA repair systems were evaluated for efficacy towards the AFB1-induced DNA adducts. Mutations were more likely to be induced in strains deficient in certain repair systems. Mutations were also induced in strains with active secondary repair pathways; these include pathways for error-prone post-replication repair and those relying on apurinic endonucleases. However, NER appears to be most important for repair of AFB1-induced adducts in mammalian systems (Bedard and Massey, 2006).
The codon 249 of the p53 gene has been identified as a particular target of AFB1-induced adduction and subsequent mutation. Using DNA polymerase fingerprint analysis, Puiseux et al. (1991) showed a specificity of AFB1 epoxide binding for this codon. This specificity was not found with benzo[a]pyrene (B[a]P), although B[a]P also forms bulky, intercalating epoxides, similar to AFB1 exo-epoxide, which result in bulky N7-B[a]P-G adducts.
Essentiality of this key event of insufficient or mis-repair is supported in part by datasets demonstrating that a reduction in AFB1 adduct burden (e.g., 65-70% reduction) results in a significantly reduced or even eliminated altered hepatic foci (AHF) and liver tumor burden in experimental animals (Roebuck et al., 1991; Elegbede and Gould, 2002; Yates et al., 2006; Johnson et al., 2014). Data from studies in human populations show that treatment with known modulators of AFB1 metabolism (e.g., with oltipraz or chlorophyllin) resulted in reduced urinary levels of N7-AFB1-G, derived from AFB1-induced DNA adducts (Egner et al., 2006). These treatments are also observed to decrease levels of a human biomarker of exposure, AFB1-induced albumin adducts (Kensler et al., 1998). A similar dataset in rats pre-treated with the triterpenoid, ODDC-Im, provides an even more convincing picture, wherein a chronic bioassay demonstrated a ~60% reduction in AFB1 DNA adducts, complete elimination of liver tumors, and nearly complete elimination of altered hepatic foci (Johnson et al., 2014).
Some studies suggest that eukaryotic NER expression is induced by exposure to phytochemicals (Gross-Steinmeyer et al. 2010), and alteration of DNA repair has been suggested as a pathway of chemoprevention for AFB1 carcinogenesis (Gross-Steinmeyer and Eaton, 2012).

How it is measured or detected:
One approach would be quantitation of chemical-specific DNA adducts, such as the N7-AFB1-G and AFB1-FAPy DNA adducts, before and after DNA repair occurs combined with DNA sequence data to determine whether the decrease in adducts were correctly repaired or not. While this would be a very satisfying dataset, it is not a very practical approach. Measurement of mutations following AFB1 treatment of yeast with a variety of DNA repair deficiencies has been used to elucidate the role of DNA repair (Guo et al., 2005) by comparing mutant frequency (MF) in wild type vs. DNA repair deficient strains. In this instance MF serves as a marker for the insufficient or mis-repair of the AFB1 DNA adducts. The exquisitely sensitive analytical techniques available for structural quantification of these chemical-specific DNA adducts require specialized analytical chemistry techniques conducted on DNA isolated from tissues or cells and subjected to neutral thermal or enzyme or acid hydrolysis; this releases the adducted bases, which are then further analyzed with specialized approaches (Himmelstein et al., 2009). Demonstration of adduct dose-responses and temporal relationships are possible with administration of a variety of doses, including repeated doses.

Taxonomic applicability:
Measurements of repair of AFB1-induced DNA adduct have focused mainly on in vitro systems with bacteria, yeast, and mammalian cells, including cell lines derived from rats and non-human primates (Oleykowski et al., 1993; Leadon et al., 1981; Levy et al.,1992; Sarasin et al., 1977; Guo et al., 2005; Gross-Steinmeyer and Eaton, 2012). Relevant recent studies evaluated mutation induction by AFB1 in Caenorhabditis elegans (Leung et al., 2010; Meir et al., 2014), It is likely that all species which are capable of DNA repair following binding of AFB1 exo-epoxide to DNA are subject to insufficient or mis-repair. These species include bacteria, yeast, birds, mammals, and fish.

References:
Bedard, L.L., and Massey, T.T. (2006). Aflatoxin B1-induced DNA damage and its repair. Cancer Lett. 241(2):174-183.
Egner PA, Groopman JD, Wang J-S, Kensler TW, Friesen MD (2006). Quantification of aflatoxin-B1-N7-Guanine in human urine by high-performance liquid chromatography and isotope dilution tandem mass spectrometry. Chem Res Toxicol 19:1191-1195.
Elegbede JA, and Gould MN. (2002). Monoterpenes reduced adducts formation in rats exposed to aflatoxin B1. African J Biotech, 1, 46–49.
Gross-Steinmeyer K, and Eaton DL. (2012). Dietary modulation of the biotransformation and genetoxicity of aflatoxin B1. Toxicology, 299: 69–79.
Guo Y, Breeden LL, Zarbl H, et al. (2005). Expression of a human cytochrome p450 in yeast permits analysis of pathways for response to and repair of aflatoxin-induced DNA damage. Mol Cell Biol, 25, 5823–5833.
Himmelstein MW, Boogaard PJ, Cadet J, et al. (2009). Creating context for the use of DNA adduct data in cancer risk assessment: II.Overview of methods of identification and quantitation of DNA damage. Crit Rev Toxicol, 39, 679–694.
Jarabek, AM, Pottenger, LH, Andrews, LS, et al. (2009). Creating context for the use of DNA adduct data in cancer risk assessment: I. Data organization. Crit. Rev. Toxicol. 39: 659-678.
Johnson NM, Egner PA, Baxter VK, Sporn MB, Wible RS, Sutter TR, Groopman JD, Kensler TW, Roebuck BD. (2014). Complete protection against aflatoxin B(1)-induced liver cancer with a triterpenoid: DNA adduct dosimetry, molecular signature, and genotoxicity threshold. Cancer Prev Res. 7(7):658-665.
Kensler TW, He X, Otieno M, et al. (1998). Oltipraz chemoprevention trial in Qidong, People’s Republic of China: Modulation of serum aflatoxin albumin adduct biomarkers. Cancer Epidemiol Biomarkers Prev, 7, 127–134.
Leadon SA, Tyrrell RM, Cerutti PA. (1981). Excision repair of aflatoxin B1-DNA adducts in human fibroblasts. Cancer Res. 41: 5125-5129.
Leung MC, Goldstone JV, Boyd WA, Freedman JH, and Meyer JN. (2010). Caenorhabditis elegans generates biologically relevant levels of genotoxic metabolites from aflatoxin B1 but not benzo[a]pyrene in vivo. Toxicol Sci.118(2):444-453.
Levy DD, Groopman JD, Lim SE, et al. (1992). Sequence specificity of aflatoxin B1-induced mutations in a plasmid replicated in xeroderma pigmentosum and DNA repair proficient human cells. Cancer Res. 52: 5668–5673.
Lin YC, Li L, Makarova AV, Burgers PM, Stone MP, Lloyd RS. (2014a). Error-prone replication bypass of the primary aflatoxin B1 DNA adduct, AFB1-N7-Gua. J Biol Chem. 289:18497-18506.
Lin YC, Li L, Makarova AV, Burgers PM, Stone MP, Lloyd RS. (2014b). Molecular basis of aflatoxin-induced mutagenesis-role of the aflatoxin B1-formamidopyrimidine adduct. Carcinogenesis 35(7):1461-1468
Meier B, Cooke SL, Weiss J, Bailly AP, Alexandrov LB, Marshall J, et al. (2014). C. elegans whole genome sequencing reveals mutational signatures related to carcinogens and DNA repair deficiency. Genome Res. 24(10):1624-1636.
Oleykowski CA, Mayernick JA, Lim SE, et al. (1993). Repair of aflatoxin B1 DNA adducts by the UvrABC endonuclease of Escherichia coli. J Biol.Chem. 268: 7900–8002.
Pottenger, L.H., Andrews LS, Bachman AN, Boogaard PJ, Cadet J, Embry MR, Farmer PB, Himmelstein MW, Jarabek AM, Martin EA, Mauthe RJ, Persaud R, Preston RJ, Schoeny R, Skare J, Swenberg JA, Williams GM, Zeiger E, Zhang F, Kim JH. (2014). An organizational approach for the assessment of DNA adduct data in risk assessment: case studies for aflatoxin B1, tamoxifen and vinyl chloride. Crit. Rev. Toxicol. 44(4):348-391.
Preston RJ, Williams GM. (2005). DNA-reactive carcinogens: mode of action and human cancer hazard. Crit Rev Toxicol, 35, 673–83
Puisieux A, Lim S, Groopman J, Ozturk M. (1991). Selective targeting of p53 gene mutational hotspots in human cancers by etiologically defined carcinogens. Cancer Res. 51(22):6185-6189.
Roebuck BD, Liu Y-L, Rogers AE, et al. (1991). Protection against aflatoxin B1-induced hepatocarcinogenesis in F344 rats by 5-(2-pyrazinyl)-4-methyl-1,2-dithiole-3-thione (oltipraz): predictive role for short term molecular dosimetry. Cancer Res, 51, 5501–5506.
Sarasin AR, Smith CA Hanawalt PC. (1977). Repair of DNA in human cells after treatment with activated aflatoxin B1. Cancer Res. 37: 1786–1793.
Yates MS, Kwak M-K, Egner PA, et al. (2006). Potent protection against aflatoxin-induced tumorigenesis through induction of Nrf2-regulated pathways by the triterpenoid 1-[2-cyano-3-,12-dioxooleana-1,9 (11)-dien-28-oyl] imidazole. Cancer Res, 66, 2488–2494.